Organism: Bacillus thuringiensis subsp. konkukian (strain 97-27)

Sub-pathway: heme O from protoheme
Step 1 of 1: Protoheme IX farnesyltransferase, gene ctaB (BT9727_3688), UniProt Q6HEL9, EC 2.5.1.141
  heme b + (2E,6E)-farnesyl diphosphate + H2O = Fe(II)-heme o + diphosphate [RHEA:28070]
  Location: Cell membrane; Multi-pass membrane protein
  Evidence for the pathway: by sequence model

Pathway: heme O biosynthesis (porphyrin-containing compound metabolism) in Bacillus thuringiensis subsp. konkukian (strain 97-27).
